Reaction catalysed:
- a flavonol 3-O-glycoside + UDP-alpha-D-xylose = a flavonol 3-O-[beta-D-xylosyl-(1->2)-beta-D-glycoside] + UDP + H(+)
Rhea reactions: a flavonol 3-O-glycoside + UDP-alpha-D-xylose = a flavonol 3-O-[beta-D-xylosyl-(1->2)-beta-D-glycoside] + UDP + H(+) (RHEA:19701)

This is EC 2.4.2.35, flavonol-3-O-glycoside xylosyltransferase.
Class: Transferases (EC 2.-.-.-) > Glycosyltransferases (EC 2.4.-.-) > Pentosyltransferases (EC 2.4.2.-)
Comments:
- Flavonol 3-O-glucoside, flavonol 3-O-galactoside and, more slowly, rutin, can act as acceptors.
